Organism: Acidithiobacillus ferrooxidans (strain ATCC 53993 / BNL-5-31) (Leptospirillum ferrooxidans (ATCC 53993))

Sub-pathway: pyridoxine 5'-phosphate from D-erythrose 4-phosphate
Step 3 of 5: Phosphoserine aminotransferase, gene serC (Lferr_1017), UniProt B5EPR5, EC 2.6.1.52
  O-phospho-L-serine + 2-oxoglutarate = 3-phosphooxypyruvate + L-glutamate [RHEA:14329]
  4-(phosphooxy)-L-threonine + 2-oxoglutarate = (R)-3-hydroxy-2-oxo-4-phosphooxybutanoate + L-glutamate [RHEA:16573]
  Cofactors: pyridoxal 5'-phosphate
  Location: Cytoplasm
  Evidence for the pathway: by sequence model
Step 4 of 5: 4-hydroxythreonine-4-phosphate dehydrogenase, gene pdxA (Lferr_0344), UniProt B5EL82, EC 1.1.1.262
  4-(phosphooxy)-L-threonine + NAD(+) = 3-amino-2-oxopropyl phosphate + CO2 + NADH [RHEA:32275]
  Cofactors: Zn(2+), Mg(2+), Co(2+)
  Location: Cytoplasm
  Evidence for the pathway: by sequence model
Step 5 of 5: Pyridoxine 5'-phosphate synthase, gene pdxJ (Lferr_1124), UniProt B5EQL6, EC 2.6.99.2
  3-amino-2-oxopropyl phosphate + 1-deoxy-D-xylulose 5-phosphate = pyridoxine 5'-phosphate + phosphate + 2 H2O + H(+) [RHEA:15265]
  Location: Cytoplasm
  Evidence for the pathway: by sequence model

Pathway: pyridoxine 5'-phosphate biosynthesis (cofactor biosynthesis) in Acidithiobacillus ferrooxidans (strain ATCC 53993 / BNL-5-31) (Leptospirillum ferrooxidans (ATCC 53993)).
